Organism: Rattus norvegicus
Source: Phospho.ELM

Substrates and sites (2):
- Map3k1 (mitogen-activated protein kinase kinase kinase 1): S67 WRRQQLRKVRSVELDQLPEQP; PMID 12228228
- Ppp1r12a (protein phosphatase 1, regulatory subunit 12A): T697 SRQARQSRRSTQGVTLTDLQE; PMID 12359219

Kinase or kinase group: PAK1 (p21 (RAC1) activated kinase 1)
